# sulfide dehydrogenase
EC 1.8.1.19
Class: Oxidoreductases > Acting on a sulfur group of donors > With NAD+ or NADP+ as acceptor
Systematic name: hydrogen sulfide,polysulfide:NADP+ oxidoreductase
Also called: SuDH

Reaction
- hydrogen sulfide + (sulfide)n + NADP+ = (sulfide)n+1 + NADPH + H+

Reactions in KEGG
- Hydrogen sulfide + Polysulfide(n) + NADP+ <=> Polysulfide(n+1) + NADPH + H+ (R10512)

Substrates
- hydrogen sulfide; (sulfide)n; NADP+

Products
- (sulfide)n+1; NADPH; H+

Comment
- A iron-sulfur flavoprotein. In the archaeon Pyrococcus furiosus the enzyme is involved in the oxidation of NADPH which is produced in peptide degradation. The enzyme also catalyses the reduction of sulfur with lower activity.

Orthologs
- sulfide dehydrogenase subunit beta (sudB, K20203)
- sulfide dehydrogenase subunit alpha (sudA, K20202)

History
- EC 1.8.1.19 created 2013

References
- Ma K and Adams MW. Sulfide dehydrogenase from the hyperthermophilic archaeon Pyrococcus furiosus: a  new multifunctional enzyme involved in the reduction of elemental sulfur. J Bacteriol 176:6509-17 (1994) PMID:7961401
- Hagen WR et al. Novel structure and redox chemistry of the prosthetic groups of the iron-sulfur flavoprotein sulfide dehydrogenase from Pyrococcus furiosus; evidence for a [2Fe-2S] cluster with Asp(Cys)3 ligands. J Biol Inorg Chem 5:527-34 (2000) PMID:10968624
